RPL19: innate immunity interactions
Curated in InnateDB. Organism: Homo sapiens.

RNF2 interacts with RPL19 (physical association). anti bait coimmunoprecipitation, epithelial cell, prostate gland, PMID 24457600; affinity chromatography technology, PMID 24457600